4-aminobutanoate degradation I

Source: MetaCyc pathway diagram

Identifier: PWY-6535

Processes:
1. 4-aminobutanoate + 2-oxoglutarate <=> succinate semialdehyde + glu
   catalysed by: PuuE; GabT; GabT (needs or is activated by PLP) (inhibited by carboxymethoxylamine, 5,5'-dithio-bis-2-nitrobenzoate, phenylhydrazine, hydroxylamine, gabaculine, N-ethylmaleimide, Hg2+); GABA-T (needs or is activated by PLP [mitochondrial matrix]) (inhibited by vigabatrin [mitochondrial matrix]); YGR019W
2. succinate semialdehyde + NAD+ + H2O => NADH + 2 H+ + succinate
   catalysed by: NAD-dependent succinate semialdehyde dehydrogenase (inhibited by NADH [mitochondrial matrix], PLP [mitochondrial matrix], ATP [mitochondrial matrix], ADP [mitochondrial matrix], AMP [mitochondrial matrix], 4-hydroxybenzaldehyde [mitochondrial matrix]); PuuC; NmpF; Sad; NAD-dependent succinate semialdehyde dehydrogenase; succinate semialdehyde dehydrogenase (needs or is activated by glutarate semialdehyde [mitochondrial matrix]) (inhibited by 4-hydroxybenzaldehyde [mitochondrial matrix], Hg2+ [mitochondrial matrix], Cu2+ [mitochondrial matrix], Cr3+ [mitochondrial matrix], 3-hydroxybenzaldehyde [mitochondrial matrix], Zn2+ [mitochondrial matrix], Cd2+ [mitochondrial matrix], disulfiram [mitochondrial matrix])
